MNXR150927: L-gulonate:NAD+ 5-oxidoreductase

Reaction: NADH + beta-D-fructuronic acid = L-gulonate + NAD(+)
Mass and charge balanced.
Compounds:
- NADH (MNXM10; chebi:57945), C21H27N7O14P2, charge -2, SMILES NC(=O)C1=CN([C@@H]2O[C@H](COP(=O)([O-])OP(=O)([O-])OC[C@H]3O[C@@H](N4C=NC5=C4N=CN=C5N)[C@H](O)[C@@H]3O)[C@@H](O)[C@H]2O)C=CC1
- beta-D-fructuronic acid (MNXM731183; chebi:47949), C6H10O7, charge 0, SMILES O=C(O)[C@H]1O[C@](O)(CO)[C@@H](O)[C@@H]1O
- L-gulonate (MNXM1927; chebi:13115), C6H11O7, charge -1, SMILES O=C([O-])[C@@H](O)[C@@H](O)[C@H](O)[C@@H](O)CO
- NAD(+) (MNXM8; chebi:57540), C21H26N7O14P2, charge -1, SMILES NC(=O)C1=CC=C[N+]([C@@H]2O[C@H](COP(=O)([O-])OP(=O)([O-])OC[C@H]3O[C@@H](N4C=NC5=C4N=CN=C5N)[C@H](O)[C@@H]3O)[C@@H](O)[C@H]2O)=C1
EC numbers: 1.1.1.380 (L-gulonate 5-dehydrogenase)

The same reaction in each source database:
- KEGG R10848 (L-gulonate:NAD+ 5-oxidoreductase): L-Gulonate + NAD+ <=> D-Fructuronate + NADH + H+
